MNXR157300: FAD 24

Reaction: Nonanoyl-CoA (MNXM1093434) + NADH (MNXM10) + acetyl-CoA (MNXM1104266) + FADH2 (MNXM1105762) = undecanoyl-CoA (MNXM1104752) + FAD (MNXM1364149) + CoA (MNXM727276) + NAD(+) (MNXM8)
Not balanced or not checked.
Compounds:
- Nonanoyl-CoA (MNXM1093434; biggM:nndccoa)
- NADH (MNXM10; chebi:57945), C21H27N7O14P2, charge -2, SMILES NC(=O)C1=CN([C@@H]2O[C@H](COP(=O)([O-])OP(=O)([O-])OC[C@H]3O[C@@H](N4C=NC5=C4N=CN=C5N)[C@H](O)[C@@H]3O)[C@@H](O)[C@H]2O)C=CC1
- acetyl-CoA (MNXM1104266; chebi:57288), C23H34N7O17P3S, charge -4, SMILES CC(=O)SCCNC(=O)CCNC(=O)[C@H](O)C(C)(C)COP(=O)([O-])OP(=O)([O-])OC[C@H]1O[C@@H](N2C=NC3=C2N=CN=C3N)[C@H](O)[C@@H]1OP(=O)([O-])[O-]
- FADH2 (MNXM1105762; chebi:58307), C27H33N9O15P2, charge -2, SMILES CC1=CC2=C(C=C1C)N(C[C@H](O)[C@H](O)[C@H](O)COP(=O)([O-])OP(=O)([O-])OC[C@H]1O[C@@H](N3C=NC4=C3N=CN=C4N)[C@H](O)[C@@H]1O)C1=C(N2)C(=O)NC(=O)N1
- undecanoyl-CoA (MNXM1104752; chebi:77547), C32H52N7O17P3S, charge -4, SMILES CCCCCCCCCCC(=O)SCCNC(=O)CCNC(=O)[C@H](O)C(C)(C)COP(=O)([O-])OP(=O)([O-])OC[C@H]1O[C@@H](N2C=NC3=C2N=CN=C3N)[C@H](O)[C@@H]1OP(=O)([O-])[O-]
- FAD (MNXM1364149; chebi:57692), C27H33N9O15P2, charge 0, SMILES CC1=CC2=C(C=C1C)N(C[C@H](O)[C@H](O)[C@H](O)COP(=O)(O)OP(=O)(O)OC[C@H]1O[C@@H](N3C=NC4=C3N=CN=C4N)[C@H](O)[C@@H]1O)C1=NC(=O)NC(=O)C1=N2
- CoA (MNXM727276; chebi:57287), C21H32N7O16P3S, charge -4, SMILES CC(C)(COP(=O)([O-])OP(=O)([O-])OC[C@H]1O[C@@H](N2C=NC3=C2N=CN=C3N)[C@H](O)[C@@H]1OP(=O)([O-])[O-])[C@@H](O)C(=O)NCCC(=O)NCCS
- NAD(+) (MNXM8; chebi:57540), C21H26N7O14P2, charge -1, SMILES NC(=O)C1=CC=C[N+]([C@@H]2O[C@H](COP(=O)([O-])OP(=O)([O-])OC[C@H]3O[C@@H](N4C=NC5=C4N=CN=C5N)[C@H](O)[C@@H]3O)[C@@H](O)[C@H]2O)=C1

The same reaction in each source database:
- BiGG FAD_24 (FAD 24): Acetyl-CoA + Flavin adenine dinucleotide reduced + Nicotinamide adenine dinucleotide - reduced + Nonanoyl-CoA = Coenzyme A + Flavin adenine dinucleotide oxidized + Nicotinamide adenine dinucleotide + Undecanoyl Coenzyme A
